Organism: Homo sapiens
Source: Ramilowski location, location

Members (7946):
A1CF, A2M, AACS, AADAT, AAGAB, AAK1, AAMDC, AAMP, AANAT, AARS1, AARSD1, AASDH, AASDHPPT, AATF, AATK, ABCA2, ABCC1, ABCC2, ABCC4, ABCE1, ABCF1, ABCF2, ABCF3, ABCG1, ABHD14A, ABHD14B, ABHD5, ABI1, ABI2, ABI3, ABITRAM, ABL1, ABL2, ABLIM1, ABLIM2, ABLIM3, ABR, ABRA, ABRACL, ABRAXAS2, ABTB1, ABTB2, ACAA1, ACACA, ACACB, ACAP1, ACAP2, ACAT1, ACAT2, ACBD3
ACBD6, ACBD7, ACCSL, ACIN1, ACKR3, ACLY, ACMSD, ACO1, ACOT1, ACOT11, ACOT12, ACOT13, ACOT6, ACOT7, ACOT8, ACOT9, ACP1, ACP3, ACP5, ACP6, ACSBG1, ACSBG2, ACSS2, ACSS3, ACTA1, ACTA2, ACTB, ACTBL2, ACTC1, ACTG1, ACTG2, ACTL10, ACTL6A, ACTL6B, ACTL7A, ACTL7B, ACTL8, ACTL9, ACTMAP, ACTN1, ACTN2, ACTN3, ACTN4, ACTR10, ACTR1A, ACTR1B, ACTR2, ACTR3, ACTR3B, ACTR3C
ACTR5, ACTR6, ACTRT1, ACTRT2, ACTRT3, ACY1, ACY3, ACYP1, ACYP2, ADA, ADAM12, ADAM33, ADAM9, ADAP1, ADAP2, ADAR, ADAT3, ADCY1, ADCY10, ADCY2, ADCY3, ADCY4, ADCY5, ADCY6, ADCY7, ADCY8, ADCY9, ADD1, ADD2, ADD3, ADGRB1, ADH1A, ADH1B, ADH1C, ADH4, ADH5, ADH6, ADH7, ADI1, ADIG, ADISSP, ADK, ADM, ADNP, ADORA1, ADORA2A, ADORA3, ADPGK, ADPRH, ADPRS
ADRM1, ADSL, ADSS1, ADSS2, AEBP1, AFAP1, AFAP1L1, AFAP1L2, AFDN, AFF4, AFG2A, AFG2B, AFMID, AFP, AFTPH, AGA, AGAP1, AGAP11, AGAP2, AGAP3, AGAP4, AGAP5, AGAP6, AGAP7P, AGAP9, AGBL1, AGBL2, AGBL3, AGBL4, AGBL5, AGFG1, AGFG2, AGGF1, AGK, AGL, AGO1, AGO2, AGO3, AGO4, AGTPBP1, AGXT, AHCTF1, AHCY, AHCYL1, AHI1, AHR, AHRR, AHSA1, AHSA2P, AHSP
AICDA, AIF1, AIF1L, AIFM1, AIFM2, AIFM3, AIM2, AIMP1, AIMP2, AIP, AIPL1, AIRE, AJAP1, AJUBA, AK1, AK2, AK5, AK7, AK8, AK9, AKAP1, AKAP10, AKAP11, AKAP12, AKAP13, AKAP14, AKAP17A, AKAP3, AKAP4, AKAP6, AKAP8, AKAP8L, AKAP9, AKIRIN2, AKR1A1, AKR1B1, AKR1B10, AKR1B15, AKR1C1, AKR1C2, AKR1C3, AKR1C4, AKR1C8, AKR1D1, AKR1E2, AKR7A2, AKR7A3, AKR7L, AKT1, AKT1S1
AKT2, AKT3, AKTIP, ALAD, ALAS1, ALCAM, ALDH18A1, ALDH1A1, ALDH1A2, ALDH1A3, ALDH1L1, ALDH2, ALDH3A1, ALDH3A2, ALDH3B1, ALDH3B2, ALDH7A1, ALDH8A1, ALDH9A1, ALDOA, ALDOB, ALDOC, ALKBH3, ALKBH4, ALKBH6, ALKBH7, ALKBH8, ALLC, ALMS1, ALOX12, ALOX12B, ALOX15, ALOX15B, ALOX5, ALOX5AP, ALOXE3, ALPI, ALPL, ALS2, ALS2CL, ALYREF, AMACR, AMBN, AMBP, AMD1, AMDHD1, AMDHD2, AMER1, AMER2, AMFR
AMH, AMIGO2, AMMECR1L, AMN1, AMPD1, AMPD2, AMPD3, AMPH, ANAPC10, ANAPC11, ANAPC16, ANAPC5, ANAPC7, ANK1, ANK2, ANK3, ANKDD1A, ANKFY1, ANKHD1, ANKIB1, ANKK1, ANKLE1, ANKRA2, ANKRD1, ANKRD13B, ANKRD17, ANKRD2, ANKRD20A4P, ANKRD22, ANKRD23, ANKRD26, ANKRD27, ANKRD30BL, ANKRD33B, ANKRD34A, ANKRD34B, ANKRD34C, ANKRD35, ANKRD36, ANKRD36B, ANKRD37, ANKRD39, ANKRD46, ANKRD50, ANKRD53, ANKRD54, ANKRD6, ANKRD62, ANKRD63, ANKRD65
ANKS1A, ANKS1B, ANKS3, ANKS6, ANKZF1, ANLN, ANO1, ANO7, ANP32A, ANP32B, ANP32E, ANPEP, ANTKMT, ANTXR2, ANXA1, ANXA10, ANXA11, ANXA13, ANXA2, ANXA3, ANXA4, ANXA5, ANXA6, ANXA7, ANXA8, ANXA8L1, ANXA9, AOC2, AOPEP, AOX1, AP1G1, AP1G2, AP1M1, AP1M2, AP3B1, AP3B2, AP3D1, AP3M1, AP3S1, AP4M1, AP5M1, AP5S1, AP5Z1, APAF1, APBA1, APBA2, APBA3, APBB1, APBB1IP, APBB2
APBB3, APC, APC2, APCS, APEH, APEX1, APEX2, APH1A, API5, APIP, APLF, APLP1, APOA1, APOB, APOBEC1, APOBEC2, APOBEC3A, APOBEC3C, APOBEC3D, APOBEC3F, APOBEC3G, APOBEC3H, APOBR, APOE, APOH, APOL2, APOL3, APOL5, APOL6, APOLD1, APP, APPBP2, APPL1, APPL2, APRT, APTX, AQP2, AQP7, AR, ARAF, ARAP1, ARAP2, ARAP3, ARB2A, ARC, ARCN1, AREL1, ARF1, ARF3, ARF4
ARF5, ARF6, ARFGAP1, ARFGAP2, ARFGAP3, ARFGEF1, ARFGEF2, ARFIP1, ARFIP2, ARG1, ARHGAP1, ARHGAP10, ARHGAP11A, ARHGAP11B, ARHGAP12, ARHGAP15, ARHGAP17, ARHGAP18, ARHGAP20, ARHGAP21, ARHGAP22, ARHGAP23, ARHGAP24, ARHGAP25, ARHGAP26, ARHGAP27, ARHGAP28, ARHGAP29, ARHGAP30, ARHGAP31, ARHGAP32, ARHGAP33, ARHGAP35, ARHGAP36, ARHGAP39, ARHGAP4, ARHGAP40, ARHGAP42, ARHGAP44, ARHGAP5, ARHGAP6, ARHGAP8, ARHGAP9, ARHGDIA, ARHGDIB, ARHGDIG, ARHGEF1, ARHGEF10, ARHGEF10L, ARHGEF11
ARHGEF12, ARHGEF15, ARHGEF16, ARHGEF17, ARHGEF18, ARHGEF19, ARHGEF2, ARHGEF25, ARHGEF26, ARHGEF28, ARHGEF3, ARHGEF33, ARHGEF35, ARHGEF38, ARHGEF39, ARHGEF4, ARHGEF40, ARHGEF6, ARHGEF7, ARHGEF9, ARID1A, ARID3A, ARID4B, ARIH1, ARIH2, ARK2N, ARL11, ARL14, ARL14EP, ARL14EPL, ARL2, ARL2BP, ARL3, ARL4A, ARL4C, ARL4D, ARL6, ARL6IP1, ARL6IP4, ARL6IP5, ARL8B, ARMC1, ARMC12, ARMC8, ARMCX3, ARMCX4, ARMH2, ARMS2, ARPC1A, ARPC1B
ARPC2, ARPC3, ARPC4, ARPC5, ARPC5L, ARPIN, ARPP19, ARPP21, ARR3, ARRB1, ARRB2, ARRDC1, ARRDC2, ARRDC3, ARRDC4, ARRDC5, AS3MT, ASAP1, ASAP2, ASAP3, ASB1, ASB15, ASB18, ASB2, ASB4, ASB6, ASB8, ASCC1, ASCC3, ASCL1, ASF1B, ASIC3, ASL, ASMT, ASMTL, ASNS, ASNSD1, ASPA, ASPM, ASPRV1, ASPSCR1, ASRGL1, ASS1, ASTL, ASZ1, ATAD3B, ATCAY, ATE1, ATF2, ATF4
ATF5, ATF6B, ATF7, ATG10, ATG101, ATG12, ATG13, ATG14, ATG16L1, ATG16L2, ATG3, ATG4A, ATG4B, ATG4C, ATG4D, ATG5, ATG7, ATG9A, ATG9B, ATIC, ATM, ATN1, ATOX1, ATP2A2, ATP2B1, ATP2B4, ATP4A, ATP4B, ATP5ME, ATP5PD, ATP6V0A4, ATP6V0D1, ATP6V0D2, ATP6V1A, ATP6V1B1, ATP6V1C1, ATP6V1C2, ATP6V1E1, ATP6V1E2, ATP6V1G1, ATP6V1G2, ATP6V1G3, ATP7A, ATP7B, ATPSCKMT, ATRX, ATXN1, ATXN10, ATXN2, ATXN2L
ATXN3, ATXN7, ATXN7L2, AUNIP, AUP1, AURKA, AURKB, AURKC, AVIL, AVL9, AXDND1, AXIN1, AXIN2, AZI2, AZU1, B3GALT6, B3GNTL1, B9D1, B9D2, BAALC, BAAT, BABAM1, BABAM2, BACE2, BACH1, BACH2, BAD, BAG1, BAG2, BAG3, BAG4, BAG5, BAG6, BAIAP2, BAIAP2L1, BAIAP2L2, BAK1, BANF1, BANF2, BANK1, BAP1, BARD1, BASP1, BATF, BAX, BAZ1B, BBC3, BBIP1, BBOX1, BBS1
BBS10, BBS12, BBS2, BBS4, BBS5, BBS7, BBS9, BCAR1, BCAR3, BCAS1, BCAS4, BCAT1, BCAT2, BCDIN3D, BCL10, BCL11A, BCL2, BCL2A1, BCL2L1, BCL2L11, BCL2L13, BCL2L14, BCL2L15, BCL2L2, BCL3, BCL7A, BCL7C, BCL9L, BCLAF1, BCOR, BCR, BDH2, BECN1, BEGAIN, BET1, BEX1, BEX2, BEX3, BEX4, BEX5, BFSP1, BFSP2, BHLHA15, BHMT, BHMT2, BICC1, BICD2, BICDL1, BICDL2, BID
BIK, BIN1, BIN2, BIN3, BIRC2, BIRC3, BIRC5, BIRC6, BIRC7, BIRC8, BIVM, BLID, BLK, BLMH, BLNK, BLOC1S1, BLOC1S2, BLOC1S3, BLOC1S4, BLOC1S6, BLVRA, BLVRB, BLZF1, BMAL1, BMAL2, BMERB1, BMI1, BMP1, BMP5, BMP6, BMPR1A, BMX, BNC1, BNIP1, BNIP2, BNIP3L, BNIPL, BOD1, BOD1L1, BOLL, BORA, BPGM, BPIFB2, BPIFB3, BPIFB4, BPTF, BPY2, BRAF, BRAP, BRCA1
BRCA2, BRD1, BRD2, BRD4, BRD7, BRINP1, BRINP2, BRINP3, BRK1, BRMS1, BROX, BRPF1, BRSK1, BRSK2, BRWD1, BSDC1, BSG, BSN, BSND, BSPRY, BST1, BST2, BSX, BTBD1, BTBD16, BTBD17, BTBD2, BTBD3, BTBD6, BTBD9, BTG1, BTG2, BTG3, BTG4, BTK, BTRC, BUB1, BUB1B, BUB3, BYSL, BZW1, C10orf53, C10orf90, C11orf21, C11orf24, C11orf42, C11orf68, C12orf57, C15orf39, C15orf40
C16orf54, C19orf12, C19orf25, C19orf47, C19orf73, C1D, C1QBP, C1QL1, C1QTNF6, C1orf198, C1orf21, C1orf50, C1orf52, C20orf203, C20orf96, C2CD3, C2CD5, C2orf76, C2orf88, C6orf163, C6orf89, C7orf25, C8orf17, C8orf44, C9orf40, C9orf72, C9orf78, C9orf85, CA1, CA10, CA11, CA13, CA2, CA3, CA6, CA7, CA8, CA9, CAB39, CAB39L, CABCOCO1, CABIN1, CABLES1, CABP1, CABP2, CABP4, CABP5, CABP7, CABS1, CABYR
CACNA1B, CACNA1I, CACNB1, CACNB2, CACNB3, CACNB4, CACYBP, CAD, CADPS, CADPS2, CAGE1, CALB1, CALB2, CALCOCO1, CALCOCO2, CALD1, CALM1, CALM2, CALM3, CALML3, CALML4, CALML5, CALML6, CALN1, CALR, CALY, CAMK1, CAMK1D, CAMK1G, CAMK2A, CAMK2B, CAMK2D, CAMK2G, CAMK2N2, CAMK4, CAMKK1, CAMKK2, CAMKMT, CAMLG, CAMSAP1, CAMSAP2, CAMSAP3, CAMTA1, CAMTA2, CAND1, CANT1, CAP1, CAP2, CAPG, CAPN1
CAPN10, CAPN11, CAPN12, CAPN13, CAPN14, CAPN15, CAPN2, CAPN3, CAPN5, CAPN6, CAPN8, CAPN9, CAPNS1, CAPNS2, CAPRIN1, CAPRIN2, CAPS, CAPS2, CAPSL, CAPZA1, CAPZA2, CAPZA3, CAPZB, CARD10, CARD11, CARD14, CARD16, CARD17P, CARD18, CARD19, CARD6, CARD8, CARD9, CARF, CARHSP1, CARM1, CARMIL1, CARMIL2, CARMIL3, CARNS1, CARS1, CARS2, CASC3, CASK, CASKIN1, CASKIN2, CASP1, CASP10, CASP12, CASP14
CASP2, CASP3, CASP4, CASP5, CASP6, CASP7, CASP8, CASP8AP2, CASP9, CASS4, CAST, CASTOR1, CASZ1, CAT, CATIP, CAV2, CAV3, CAVIN1, CAVIN2, CAVIN3, CAVIN4, CBFA2T3, CBFB, CBL, CBLB, CBLC, CBLL1, CBLL2, CBR1, CBR3, CBS, CBX1, CBX3, CBX5, CBY2, CC2D1A, CC2D2A, CC2D2B, CCAR1, CCAR2, CCDC102B, CCDC110, CCDC120, CCDC121, CCDC124, CCDC125, CCDC127, CCDC13, CCDC14, CCDC141
CCDC144A, CCDC149, CCDC152, CCDC157, CCDC160, CCDC166, CCDC17, CCDC171, CCDC172, CCDC177, CCDC178, CCDC18, CCDC182, CCDC183, CCDC185, CCDC186, CCDC22, CCDC25, CCDC27, CCDC28A, CCDC28B, CCDC33, CCDC34, CCDC38, CCDC39, CCDC40, CCDC50, CCDC51, CCDC57, CCDC6, CCDC61, CCDC62, CCDC63, CCDC65, CCDC68, CCDC69, CCDC73, CCDC74A, CCDC74B, CCDC77, CCDC78, CCDC81, CCDC82, CCDC83, CCDC85B, CCDC86, CCDC88A, CCDC88B, CCDC88C, CCDC89
CCDC91, CCDC92, CCDC93, CCDC97, CCER2, CCHCR1, CCIN, CCL1, CCL11, CCL20, CCL27, CCM2, CCM2L, CCN5, CCNA1, CCNA2, CCNB1, CCNB2, CCND1, CCND2, CCND3, CCNDBP1, CCNF, CCNG2, CCNJL, CCNL1, CCNT1, CCNY, CCP110, CCPG1, CCR2, CCS, CCSAP, CCT2, CCT3, CCT4, CCT5, CCT6A, CCT6B, CCT7, CCT8, CCT8L2, CD14, CD151, CD1D, CD22, CD274, CD2AP, CD2BP2, CD302
CD37, CD38, CD3E, CD40, CD44, CD58, CD59, CD63, CD79B, CD8A, CD99, CDA, CDAN1, CDC123, CDC14A, CDC16, CDC20, CDC20B, CDC25A, CDC25B, CDC25C, CDC34, CDC37, CDC37L1, CDC40, CDC42, CDC42BPA, CDC42BPB, CDC42BPG, CDC42EP1, CDC42EP2, CDC42EP3, CDC42EP4, CDC42EP5, CDC42SE1, CDC42SE2, CDC45, CDC5L, CDC6, CDC7, CDCA3, CDCA5, CDCA7L, CDCA8, CDCP1, CDH1, CDH11, CDH22, CDH24, CDH3
CDK1, CDK11A, CDK11B, CDK13, CDK14, CDK15, CDK16, CDK17, CDK18, CDK19, CDK2, CDK20, CDK2AP1, CDK3, CDK4, CDK5, CDK5R1, CDK5R2, CDK5RAP2, CDK6, CDK7, CDK9, CDKL1, CDKL2, CDKL3, CDKL4, CDKN1A, CDKN1B, CDKN2A, CDKN2B, CDKN2C, CDKN2D, CDKN3, CDO1, CDR2, CDR2L, CDS2, CDT1, CDV3, CEACAM6, CEBPB, CELF1, CELF2, CELF3, CELF4, CELF5, CELF6, CEMIP, CEMIP2, CEMP1
CEND1, CENPE, CENPF, CENPL, CENPM, CENPU, CENPV, CEP104, CEP112, CEP120, CEP128, CEP131, CEP135, CEP152, CEP162, CEP164, CEP170, CEP170B, CEP19, CEP192, CEP20, CEP250, CEP290, CEP295, CEP350, CEP41, CEP43, CEP44, CEP55, CEP57, CEP57L1, CEP63, CEP68, CEP70, CEP72, CEP76, CEP78, CEP83, CEP85, CEP85L, CEP89, CEP95, CEP97, CERK, CERKL, CERT1, CETN1, CETN2, CETN3, CFAP100
CFAP141, CFAP157, CFAP161, CFAP251, CFAP263, CFAP299, CFAP300, CFAP410, CFAP418, CFAP44, CFAP45, CFAP52, CFAP53, CFAP57, CFAP61, CFAP73, CFAP74, CFAP91, CFDP1, CFL1, CFL2, CFLAR, CGAS, CHAC1, CHAC2, CHAF1B, CHAMP1, CHAT, CHCHD3, CHCHD6, CHD1, CHD3, CHD4, CHD8, CHD9, CHEK1, CHEK2, CHERP, CHGB, CHIA, CHIC1, CHID1, CHKA, CHKB, CHM, CHML, CHMP1A, CHMP1B, CHMP2A, CHMP2B
CHMP3, CHMP4A, CHMP4B, CHMP4C, CHMP5, CHMP6, CHMP7, CHN1, CHN2, CHODL, CHP1, CHP2, CHRDL2, CHUK, CIAO1, CIAO2A, CIAO2B, CIAPIN1, CIB1, CIB2, CIB3, CIB4, CIC, CIDEA, CIDEB, CIDEC, CILK1, CIMAP1A, CIMAP1B, CIMAP1C, CIMAP1D, CIMAP3, CIMIP1, CIP2A, CIR1, CIRBP, CIT, CITED1, CITED2, CITED4, CIZ1, CKAP2, CKAP2L, CKAP4, CKAP5, CKB, CKM, CKMT1A, CKMT2, CLASP1
CLASP2, CLBA1, CLC, CLCF1, CLCN5, CLDN14, CLDN8, CLEC11A, CLEC7A, CLGN, CLIC1, CLIC2, CLIC3, CLIC4, CLIC5, CLIC6, CLINT1, CLIP1, CLIP2, CLIP3, CLK1, CLK2, CLK3, CLLU1, CLMN, CLN3, CLN6, CLNK, CLNS1A, CLOCK, CLSPN, CLTA, CLTB, CLTC, CLTCL1, CLU, CLUH, CLVS1, CLVS2, CMA1, CMAS, CMBL, CMIP, CMPK1, CMTM8, CMTR1, CMYA5, CNBP, CNDP1, CNDP2
CNEP1R1, CNFN, CNGA3, CNGB3, CNKSR1, CNKSR2, CNMD, CNN1, CNN2, CNN3, CNOT1, CNOT10, CNOT11, CNOT2, CNOT3, CNOT4, CNOT6, CNOT6L, CNOT7, CNOT8, CNOT9, CNP, CNPY2, CNRIP1, CNST, CNTF, CNTLN, CNTN1, CNTRL, CNTROB, COA7, COASY, COBL, COBLL1, COG1, COG2, COG3, COG4, COG5, COG7, COG8, COL21A1, COL22A1, COLEC10, COMMD1, COMMD5, COMMD6, COMT, COP1, COPA
COPB1, COPB2, COPE, COPG1, COPG2, COPS2, COPS3, COPS4, COPS5, COPS6, COPS7A, COPS7B, COPS8, COPZ1, COPZ2, CORO1A, CORO1B, CORO1C, CORO2A, CORO2B, CORO6, CORO7, COTL1, COX17, COX19, COX4I1, COX4I2, COX5B, COX7A1, COX7A2, CPAP, CPB1, CPD, CPEB1, CPEB2, CPEB3, CPEB4, CPED1, CPLANE2, CPLX1, CPLX2, CPLX3, CPM, CPNE1, CPNE2, CPNE3, CPNE6, CPPED1, CPSF2, CPTP
CR1L, CRABP1, CRABP2, CRACR2A, CRACR2B, CRADD, CRBN, CRCP, CREB3, CREB3L1, CREB3L3, CREB3L4, CREBBP, CRH, CRIM1, CRIP1, CRIP2, CRIP3, CRIPT, CRISP3, CRK, CRKL, CRLF3, CRMP1, CRNKL1, CRNN, CROCC, CRPPA, CRTAP, CRTC1, CRTC2, CRTC3, CRY1, CRY2, CRYAA, CRYAB, CRYBA1, CRYBA2, CRYBA4, CRYBB1, CRYBB2, CRYBB3, CRYBG1, CRYBG2, CRYGA, CRYGB, CRYGC, CRYGD, CRYGN, CRYGS
CRYL1, CRYM, CRYZ, CS, CSAD, CSDC2, CSDE1, CSE1L, CSK, CSNK1A1, CSNK1A1L, CSNK1D, CSNK1E, CSNK1G1, CSNK1G2, CSNK1G3, CSNK2A1, CSNK2A2, CSNK2A3, CSNK2B, CSPP1, CSRP1, CSRP3, CST1, CST11, CST2, CST4, CST7, CST8, CSTA, CSTB, CSTF3, CT47A11, CT55, CTAG1B, CTAG2, CTBP1, CTBP2, CTCFL, CTDP1, CTDSP1, CTDSP2, CTDSPL, CTH, CTIF, CTLA4, CTNNA1, CTNNA2, CTNNA3, CTNNAL1
CTNNB1, CTNNBIP1, CTNND1, CTNND2, CTPS1, CTPS2, CTR9, CTSB, CTSE, CTSG, CTSS, CTTN, CTTNBP2, CTTNBP2NL, CTU1, CTU2, CUEDC2, CUL1, CUL2, CUL4A, CUL5, CUL7, CUL9, CUTC, CWC22, CXADR, CXCL11, CXCR2, CXCR4, CXXC4, CXXC5, CXorf38, CYB5A, CYB5R1, CYB5R2, CYB5R3, CYB5R4, CYCS, CYFIP1, CYFIP2, CYGB, CYLC1, CYLC2, CYLD, CYP19A1, CYP1B1, CYP21A2, CYP4V2, CYREN, CYRIA
CYRIB, CYS1, CYTH1, CYTH2, CYTH3, CYTH4, CYTIP, DAAM1, DAAM2, DAB1, DAB2, DAB2IP, DACH1, DACT1, DACT2, DACT3, DAG1, DAP, DAP3, DAPK1, DAPK2, DAPK3, DAPP1, DARS1, DAW1, DAXX, DAZ1, DAZ2, DAZ3, DAZ4, DAZAP1, DAZAP2, DAZL, DBI, DBN1, DBNL, DBR1, DCAF1, DCAF12, DCAF12L1, DCAF12L2, DCAF17, DCAF4, DCAF4L1, DCAF4L2, DCAF7, DCAF8, DCAKD, DCANP1, DCBLD2
DCDC2, DCDC2B, DCDC2C, DCK, DCLK1, DCLK2, DCLK3, DCLRE1B, DCLRE1C, DCP1A, DCP1B, DCP2, DCPS, DCT, DCTD, DCTN1, DCTN2, DCTN3, DCTN4, DCTN5, DCTN6, DCTPP1, DCX, DCXR, DDAH1, DDAH2, DDB1, DDB2, DDC, DDHD1, DDHD2, DDI1, DDI2, DDIAS, DDIT3, DDIT4, DDIT4L, DDN, DDT, DDTL, DDX1, DDX19A, DDX19B, DDX20, DDX23, DDX25, DDX39A, DDX39B, DDX3X, DDX3Y
DDX4, DDX41, DDX42, DDX46, DDX47, DDX50, DDX54, DDX56, DDX59, DDX6, DDX60, DDX60L, DEAF1, DEDD, DEF6, DEFA1B, DEFB1, DEFB126, DEFB131A, DEFB4A, DEK, DELEC1, DENND10, DENND1A, DENND1B, DENND1C, DENND2A, DENND2B, DENND2C, DENND2D, DENND3, DENND4C, DENND5A, DENND6A, DENND6B, DENR, DEPDC5, DEPTOR, DERA, DES, DESI1, DESI2, DEUP1, DFFA, DFFB, DGKA, DGKB, DGKD, DGKG, DGKH
DGKI, DGKK, DGKQ, DGKZ, DGLUCY, DGUOK, DHDH, DHFR, DHFR2, DHPS, DHRS11, DHRS2, DHRS7B, DHRS9, DHX29, DHX30, DHX36, DHX57, DHX58, DHX9, DIABLO, DIAPH1, DIAPH2, DIAPH3, DICER1, DIDO1, DIO2, DIRAS1, DIRAS2, DIRAS3, DIS3, DIS3L, DIS3L2, DISC1, DIXDC1, DKC1, DKK3, DKKL1, DLC1, DLEC1, DLG1, DLG2, DLG3, DLG4, DLG5, DLGAP4, DLGAP5, DLK1, DLL1, DLX5
DMAC1, DMAC2, DMAP1, DMD, DMP1, DMPK, DMTN, DNAAF1, DNAAF11, DNAAF19, DNAAF2, DNAAF3, DNAAF4, DNAAF5, DNAH1, DNAH10, DNAH11, DNAH12, DNAH14, DNAH17, DNAH2, DNAH3, DNAH5, DNAH6, DNAH7, DNAH8, DNAH9, DNAI1, DNAI2, DNAI3, DNAI4, DNAI7, DNAJA1, DNAJA2, DNAJA3, DNAJA4, DNAJB1, DNAJB13, DNAJB2, DNAJB4, DNAJB5, DNAJB6, DNAJB9, DNAJC1, DNAJC11, DNAJC13, DNAJC14, DNAJC18, DNAJC2, DNAJC24
DNAJC27, DNAJC3, DNAJC30, DNAJC5, DNAJC5B, DNAJC5G, DNAJC6, DNAJC7, DNAL1, DNAL4, DNALI1, DNASE1L1, DNASE1L2, DND1, DNM1, DNM1L, DNM2, DNM3, DNMBP, DNMT3A, DNMT3L, DNPEP, DNPH1, DNTTIP2, DOC2A, DOC2B, DOCK1, DOCK10, DOCK11, DOCK2, DOCK3, DOCK4, DOCK5, DOCK6, DOCK7, DOCK8, DOCK9, DOHH, DOK1, DOK3, DOK4, DOK5, DOK6, DOK7, DPF1, DPF2, DPH1, DPH2, DPH3, DPH5
DPH6, DPM1, DPP10, DPP3, DPP7, DPP8, DPP9, DPPA3, DPPA5, DPYD, DPYS, DPYSL2, DPYSL3, DPYSL4, DPYSL5, DRC1, DRC12, DRC7, DRG1, DRG2, DRP2, DSE, DSG2, DSP, DST, DSTN, DSTYK, DTD1, DTD2, DTHD1, DTL, DTNA, DTNB, DTNBP1, DTX1, DTX2, DTX3, DTX3L, DTX4, DTYMK, DUOX2, DUS2, DUS3L, DUSP10, DUSP12, DUSP13A, DUSP14, DUSP15, DUSP16, DUSP18
DUSP19, DUSP21, DUSP22, DUSP23, DUSP26, DUSP28, DUSP29, DUSP3, DUSP6, DUSP7, DUSP8, DUSP9, DUT, DVL1, DVL2, DVL3, DYDC2, DYM, DYNC1H1, DYNC1I1, DYNC1I2, DYNC1LI1, DYNC1LI2, DYNC2H1, DYNC2I1, DYNC2I2, DYNC2LI1, DYNLL1, DYNLL2, DYNLRB1, DYNLRB2, DYNLT1, DYNLT2, DYNLT3, DYNLT4, DYRK1A, DYRK1B, DYRK2, DYRK3, DYRK4, DYTN, DZANK1, DZIP1, DZIP1L, DZIP3, E2F1, E2F4, E2F5, E4F1, EAPP
EBAG9, EBLN1, EBP, ECD, ECE1, ECH1, ECHDC1, ECPAS, ECSIT, ECT2, EDARADD, EDC3, EDC4, EDF1, EEA1, EED, EEF1A1, EEF1A2, EEF1AKMT1, EEF1AKMT2, EEF1AKMT3, EEF1D, EEF1E1, EEF1G, EEF2, EEF2K, EEF2KMT, EEFSEC, EEPD1, EFCAB10, EFCAB11, EFCAB13, EFCAB2, EFCAB3, EFCAB5, EFCAB7, EFCAB8, EFCAB9, EFCC1, EFHB, EFHC1, EFHD1, EFHD2, EFL1, EFS, EFTUD2, EGFR, EGLN1, EGLN2, EGLN3
EHBP1, EHBP1L1, EHD1, EHD2, EHD3, EHD4, EHMT2, EI24, EID1, EID2, EID3, EIF1, EIF1AX, EIF2A, EIF2AK1, EIF2AK2, EIF2AK4, EIF2B1, EIF2B2, EIF2B3, EIF2B4, EIF2B5, EIF2D, EIF2S1, EIF2S2, EIF2S3, EIF3A, EIF3B, EIF3C, EIF3CL, EIF3D, EIF3E, EIF3F, EIF3G, EIF3H, EIF3I, EIF3J, EIF3K, EIF3L, EIF3M, EIF4A1, EIF4A2, EIF4A3, EIF4B, EIF4E, EIF4E1B, EIF4E2, EIF4E3, EIF4EBP1, EIF4EBP3
EIF4ENIF1, EIF4G1, EIF4G2, EIF4G3, EIF4H, EIF5A, EIF5A2, EIF5AL1, EIF5B, EIF6, ELAC2, ELANE, ELAVL1, ELAVL2, ELAVL4, ELF1, ELF3, ELF4, ELF5, ELK1, ELK3, ELMO1, ELMO2, ELMO3, ELP1, ELP2, ELP3, ELP4, ELP5, EMC2, EMC8, EMC9, EMD, EML1, EML2, EML3, EML4, EML5, EML6, EMSY, EMX1, ENAH, ENC1, ENDOG, ENDOV, ENGASE, ENO1, ENO2, ENO3, ENO4
ENOPH1, ENOSF1, ENOX1, ENOX2, ENSA, ENTHD1, ENTR1, EOLA1, EOLA2, EP300, EPB41, EPB41L1, EPB41L2, EPB41L3, EPB41L4A, EPB41L4B, EPB41L5, EPB42, EPG5, EPHA3, EPHX2, EPM2A, EPN1, EPN2, EPN3, EPPK1, EPRS1, EPS15, EPS15L1, EPS8, EPS8L1, EPS8L2, EPS8L3, EPSTI1, EPX, ERAL1, ERAP1, ERAS, ERBB2, ERBB3, ERBB4, ERBIN, ERC1, ERC2, ERCC2, ERCC3, ERCC4, ERCC6L2, ERCC8, ERF
ERG, ERGIC1, ERGIC2, ERI1, ERI3, ERLIN1, ERMAP, ERMN, ERRFI1, ESD, ESF1, ESM1, ESPL1, ESPN, ESPNL, ESR1, ESR2, ESX1, ETAA1, ETF1, ETFBKMT, ETHE1, ETNK1, ETNK2, ETS1, ETV2, EVA1C, EVC, EVC2, EVI5, EVI5L, EVL, EVPL, EVPLL, EWSR1, EXO5, EXOC1, EXOC2, EXOC3, EXOC3L1, EXOC4, EXOC5, EXOC6, EXOC7, EXOC8, EXOSC1, EXOSC10, EXOSC2, EXOSC3, EXOSC4
EXOSC5, EXOSC6, EXOSC7, EXOSC8, EXOSC9, EXTL3, EYA1, EYA2, EYA3, EYA4, EZR, F13A1, F2RL2, F8A3, FAAH, FAAP24, FABP1, FABP12, FABP2, FABP3, FABP4, FABP5, FABP6, FABP7, FABP9, FADD, FAF1, FAF2, FAH, FAHD1, FAIM, FAIM2, FAM110A, FAM110B, FAM110C, FAM110D, FAM111A, FAM114A1, FAM114A2, FAM118A, FAM118B, FAM120A, FAM133B, FAM135B, FAM13A, FAM13B, FAM151A, FAM151B, FAM161A, FAM168B
FAM169BP, FAM184B, FAM185A, FAM186B, FAM193A, FAM193B, FAM219A, FAM222B, FAM3D, FAM43A, FAM43B, FAM53C, FAM72A, FAM78B, FAM81A, FAM81B, FAM83A, FAM83B, FAM83C, FAM83D, FAM83E, FAM83F, FAM83G, FAM83H, FAM86B1, FAM86B2, FAM86C1P, FAM89B, FAM9B, FAM9C, FANCA, FANCC, FANCD2OS, FANCE, FANCF, FANCG, FANCL, FANK1, FAP, FARP1, FARSA, FARSB, FAS, FASN, FAT1, FAU, FAXC, FBF1, FBH1, FBLIM1
FBP1, FBP2, FBXL13, FBXL14, FBXL15, FBXL16, FBXL17, FBXL2, FBXL20, FBXL21P, FBXL22, FBXL3, FBXL4, FBXL5, FBXL6, FBXL7, FBXL8, FBXO16, FBXO17, FBXO2, FBXO22, FBXO27, FBXO28, FBXO3, FBXO30, FBXO32, FBXO38, FBXO4, FBXO40, FBXO41, FBXO42, FBXO44, FBXO5, FBXO6, FBXO7, FBXO9, FBXW11, FBXW2, FBXW4, FBXW5, FBXW7, FBXW8, FCGR2C, FCGRT, FCHO1, FCHO2, FCHSD1, FCHSD2, FCRLA, FCRLB
FCSK, FDPS, FECH, FEM1A, FEM1B, FEM1C, FER, FERMT1, FERMT2, FERMT3, FERRY3, FES, FEZ1, FEZ2, FGD1, FGD2, FGD3, FGD4, FGD5, FGD6, FGF1, FGF13, FGF8, FGFBP1, FGFBP2, FGFR1, FGFR1OP2, FGFR2, FGFR3, FGFR4, FGFRL1, FGL1, FGR, FH, FHAD1, FHIT, FHL1, FHL2, FHL3, FHL5, FHOD1, FHOD3, FIBIN, FILIP1, FILIP1L, FIZ1, FKBP11, FKBP15, FKBP1A, FKBP1B
FKBP3, FKBP4, FKBP5, FKBP6, FKBP8, FKBPL, FKTN, FLACC1, FLAD1, FLCN, FLG, FLG2, FLII, FLNA, FLNB, FLNC, FLOT1, FLRT3, FLT1, FLT4, FMN1, FMN2, FMNL1, FMNL2, FMNL3, FMO1, FMO2, FMO4, FMO5, FMR1, FNBP1, FNBP1L, FNBP4, FNDC3A, FNDC3B, FNDC4, FNDC5, FNIP1, FNIP2, FNTA, FNTB, FOLH1, FOLH1B, FOLR1, FOLR2, FOS, FOSL2, FOXA2, FOXJ2, FOXK1
FOXM1, FOXO1, FOXO3, FOXO4, FOXO6, FOXP1, FPGS, FPGT, FRAT1, FRAT2, FRK, FRMD1, FRMD3, FRMD4A, FRMD4B, FRMD5, FRMD6, FRMD8, FRMPD1, FRMPD2, FRS3, FRY, FRYL, FSCN1, FSCN2, FSCN3, FSD1, FSD1L, FSIP1, FTCD, FTH1, FTL, FTMT, FTSJ1, FTSJ3, FUBP1, FUBP3, FUOM, FUS, FUT4, FUT8, FUZ, FXN, FXR1, FXR2, FXYD2, FXYD3, FYB1, FYCO1, FYN

Category: cytoplasm (part 1 of 3)